Pathway figure: PI3K and its downstream signaling proteins
Paper: Farnesol Inhibits PI3 Kinase Signaling and Inflammatory Gene Expression in Primary Human Renal Epithelial Cells. Aline Müller, et al. Biomedicines. 2023 Dec;11(12). PMC10741437, F6
Possible Homo sapiens genes, matched automatically to the figure's text: AKT1, AKT2, AKT3, PDK1, PDPK1, CHUK, IKBKB, IKBKG, IKBKE, TBK1, PAK1, PAK2, PAK3, PAK4, PAK5, PAK6, MAP2K7, MAP2K1, MAP2K2, NFKB1, RELA, RELB, REL, NFKB2, HDAC5, MAP2K6

Caption: PI3K and its downstream signaling proteins. In unstimulated cells, the p110 catalytic subunit of PI3K is stabilized by dimerization with the regulatory p85 subunit. Upon activation, the p85 subunit becomes phosphorylated and releases p110, which leads to the production of PIP3 and the activation of the signaling kinases AKT and PDK1. AKT and PDK1 induce a cascade of downstream phosphorylation. Farnesol inhibits the phosphorylation of different members of the PI3K signaling pathway (gray ovals)
